Pathway figure: MR study design
Paper: Metabolites and Immune Cells Mediated the Causal Relationship Between the Gut Microbiota and Osteosarcoma: A Mendelian Randomization Study. Guanjun Chen, et al. Health Sci Rep. 2025 Nov;8(11). PMC12575158, F1

Caption: Overview of the MR study design. This study investigates the potential causal relationships between 207 GM (and pathways), 1400 metabolites, 731 immune cells, and OS using a two‐sample MR approach
